# SSU72 phosphatase
Organism: Homo sapiens
Source: UniProt family, family

Members (7):
- SSU72, SSU72L1, SSU72L2, SSU72L3, SSU72L4, SSU72L5, SSU72L6